MNXR196119: reaction in the MetaNetX namespace

Reaction: geranate + 5 H(+) + CoA = trans-Geranyl-CoA + H2O
Mass and charge balanced.
Compounds:
- geranate (MNXM1370332; chebi:67260), C10H15O2, charge -1, SMILES CC(C)=CCC/C(C)=C/C(=O)[O-]
- H(+) (MNXM1; mnx:PROTON), H, charge 1, SMILES [H+]
- CoA (MNXM727276; chebi:57287), C21H32N7O16P3S, charge -4, SMILES CC(C)(COP(=O)([O-])OP(=O)([O-])OC[C@H]1O[C@@H](N2C=NC3=C2N=CN=C3N)[C@H](O)[C@@H]1OP(=O)([O-])[O-])[C@@H](O)C(=O)NCCC(=O)NCCS
- trans-Geranyl-CoA (MNXM1371416; chebi:80509), C31H50N7O17P3S, charge 0, SMILES CC(C)=CCC/C(C)=C/C(=O)SCCNC(=O)CCNC(=O)C(O)C(C)(C)COP(=O)(O)OP(=O)(O)OC[C@H]1O[C@@H](N2C=NC3=C2N=CN=C3N)[C@H](O)[C@@H]1OP(=O)(O)O
- H2O (WATER; mnx:WATER), H2O, charge 0, SMILES [H]O[H]
EC numbers: 2.8.3.-

The same reaction in each source database:
- KEGG R08097: Geranic acid + CoA <=> trans-Geranyl-CoA + H2O
